Left side:
- L-valine [L-valine zwitterion] (inside): CHEBI:57762; formula C5H11NO2, charge 0; SMILES CC(C)[C@H]([NH3+])C(=O)[O-]
- L-phenylalanine [L-phenylalanine zwitterion] (outside): CHEBI:58095; formula C9H11NO2, charge 0; SMILES [NH3+][C@@H](Cc1ccccc1)C(=O)[O-]
Right side:
- L-valine [L-valine zwitterion] (outside): CHEBI:57762; formula C5H11NO2, charge 0; SMILES CC(C)[C@H]([NH3+])C(=O)[O-]
- L-phenylalanine [L-phenylalanine zwitterion] (inside): CHEBI:58095; formula C9H11NO2, charge 0; SMILES [NH3+][C@@H](Cc1ccccc1)C(=O)[O-]
Reaction SMILES (left to right): CC(C)[C@H]([NH3+])C(=O)[O-].[NH3+][C@@H](CC1=CC=CC=C1)C(=O)[O-]>>CC(C)[C@H]([NH3+])C(=O)[O-].[NH3+][C@@H](CC1=CC=CC=C1)C(=O)[O-]
Status: approved, transport across a membrane, chemically balanced.

Enzymes curated in Swiss-Prot (9 proteins, 5 organisms):
- Homo sapiens (Human): SLC7A5, Large neutral amino acids transporter small subunit 1 (Q01650; experimental; PMID:11847106); SLC7A8, Large neutral amino acids transporter small subunit 2 (Q9UHI5; experimental; PMID:11847106)
- Mus musculus (Mouse): Slc7a8, Large neutral amino acids transporter small subunit 2 (Q9QXW9; by similarity); Slc7a5, Large neutral amino acids transporter small subunit 1 (Q9Z127; by similarity)
- Oryctolagus cuniculus (Rabbit): SLC7A5, Large neutral amino acids transporter small subunit 1 (Q7YQK4; by similarity); SLC7A8, Large neutral amino acids transporter small subunit 2 (Q9N1Q4; by similarity)
- Pongo abelii (Sumatran orangutan) (Pongo pygmaeus abelii): SLC7A8, Large neutral amino acids transporter small subunit 2 (Q5RAE3; by similarity)
- Rattus norvegicus (Rat): Slc7a5, Large neutral amino acids transporter small subunit 1 (Q63016; by similarity); Slc7a8, Large neutral amino acids transporter small subunit 2 (Q9WVR6; by similarity)

Literature: PMID:11847106

These participants make up RHEA:71019: L-valine(in) + L-phenylalanine(out) = L-valine(out) + L-phenylalanine(in)
